# MMP7
Organism: Homo sapiens
Identifier: P09237
Protein name: Matrilysin

Regulation collected from pathway and interaction resources:
- Signalling regulators without a cited paper, each activates MMP7: LEF1, TCF7, TCF7L1, TCF7L2 [Wang]
- Signalling regulators without a cited paper, each inhibits MMP7: TIMP1, ZBTB33 [Wang]
- CTNNB1 (Catenin beta-1) induces transcription of MMP7 [NTNU.Curated, TFactS, TRRUST; PMID 10362259, 10514384, 11158322, 11943708, 12200448, 12782598, 12958188, 15000152, 15457508, 15817151]
- FOSB+JUN complex induces transcription of MMP7 [ExTRI, NTNU.Curated, TFactS, TRRUST; PMID 11158322, 11774399, 12851697, 12958188, 16494848, 18600430, 1899216, 19426720, 22076613]
- FOSB+JUNB complex induces transcription of MMP7 [ExTRI, NTNU.Curated, TFactS, TRRUST; PMID 11158322, 11774399, 12851697, 12958188, 16494848, 18600430, 1899216, 19426720, 22076613]
- FOSB+JUND complex induces transcription of MMP7 [ExTRI, NTNU.Curated, TFactS, TRRUST; PMID 11158322, 11774399, 12851697, 12958188, 16494848, 18600430, 1899216, 19426720, 22076613]
- FOSL1+JUN complex induces transcription of MMP7 [ExTRI, NTNU.Curated, TFactS, TRRUST; PMID 11158322, 11774399, 12851697, 12958188, 16494848, 18600430, 1899216, 19426720, 22076613]
- FOSL1+JUNB complex induces transcription of MMP7 [ExTRI, NTNU.Curated, TFactS, TRRUST; PMID 11158322, 11774399, 12851697, 12958188, 16494848, 18600430, 1899216, 19426720, 22076613]
- FOSL1+JUND complex induces transcription of MMP7 [ExTRI, NTNU.Curated, TFactS, TRRUST; PMID 11158322, 11774399, 12851697, 12958188, 16494848, 18600430, 1899216, 19426720, 22076613]
- FOSL2+JUN complex induces transcription of MMP7 [ExTRI, NTNU.Curated, TFactS, TRRUST; PMID 11158322, 11774399, 12851697, 12958188, 16494848, 18600430, 1899216, 19426720, 22076613]
- FOSL2+JUNB complex induces transcription of MMP7 [ExTRI, NTNU.Curated, TFactS, TRRUST; PMID 11158322, 11774399, 12851697, 12958188, 16494848, 18600430, 1899216, 19426720, 22076613]
- FOSL2+JUND complex induces transcription of MMP7 [ExTRI, NTNU.Curated, TFactS, TRRUST; PMID 11158322, 11774399, 12851697, 12958188, 16494848, 18600430, 1899216, 19426720, 22076613]
- FOS+JUN complex induces transcription of MMP7 [ExTRI, NTNU.Curated, TFactS, TRRUST; PMID 11158322, 11774399, 12851697, 12958188, 16494848, 18600430, 1899216, 19426720, 22076613]
- FOS+JUNB complex induces transcription of MMP7 [ExTRI, NTNU.Curated, TFactS, TRRUST; PMID 11158322, 11774399, 12851697, 12958188, 16494848, 18600430, 1899216, 19426720, 22076613]
- FOS+JUND complex induces transcription of MMP7 [ExTRI, NTNU.Curated, TFactS, TRRUST; PMID 11158322, 11774399, 12851697, 12958188, 16494848, 18600430, 1899216, 19426720, 22076613]
- JUN complex induces transcription of MMP7 [ExTRI, NTNU.Curated, TFactS, TRRUST; PMID 11158322, 11774399, 12851697, 12958188, 16494848, 18600430, 1899216, 19426720, 22076613]
- JUNB complex induces transcription of MMP7 [ExTRI, NTNU.Curated, TFactS, TRRUST; PMID 11158322, 11774399, 12851697, 12958188, 16494848, 18600430, 1899216, 19426720, 22076613]
- JUNB+JUND complex induces transcription of MMP7 [ExTRI, NTNU.Curated, TFactS, TRRUST; PMID 11158322, 11774399, 12851697, 12958188, 16494848, 18600430, 1899216, 19426720, 22076613]
- JUND complex induces transcription of MMP7 [ExTRI, NTNU.Curated, TFactS, TRRUST; PMID 11158322, 11774399, 12851697, 12958188, 16494848, 18600430, 1899216, 19426720, 22076613]
- JUN+JUNB complex induces transcription of MMP7 [ExTRI, NTNU.Curated, TFactS, TRRUST; PMID 11158322, 11774399, 12851697, 12958188, 16494848, 18600430, 1899216, 19426720, 22076613]
- JUN+JUND complex induces transcription of MMP7 [ExTRI, NTNU.Curated, TFactS, TRRUST; PMID 11158322, 11774399, 12851697, 12958188, 16494848, 18600430, 1899216, 19426720, 22076613]
- LEF1 (Lymphoid enhancer-binding factor 1) induces transcription of MMP7 [ExTRI, KEGG, NTNU.Curated, Pavlidis2021, RegNetwork, TFactS, TRED, TRRUST, DoRothEA confidence A; PMID 10362259, 10514384, 11158322, 11943708, 12200448, 12782598, 12958188, 15457508, 22686279]
- JUN (Transcription factor Jun) induces transcription of MMP7 [ExTRI, HOCOMOCO, KEGG, KEGG-MEDICUS, NTNU.Curated, RegNetwork, TFactS, TRED, TRRUST, DoRothEA confidence A; PMID 11158322, 11774399, 12851697, 12958188, 16494848, 18600430, 1899216, 19426720]
- TCF7L2 (Transcription factor 7-like 2) induces transcription of MMP7 [KEGG, TFactS, DoRothEA confidence A; PMID 10514384, 11943708, 12200448, 12782598, 12958188, 15457508]
- STAT3 (Signal transducer and activator of transcription 3) activates (majority of sources) or inhibits MMP7 [ExTRI, NTNU.Curated, TRRUST, DoRothEA confidence D; PMID 11774033, 11922392, 16494848, 18411043, 20939893]
- ETV4 (ETS translocation variant 4) induces transcription of MMP7 [ExTRI, NTNU.Curated, RegNetwork, TRED, TRRUST, DoRothEA confidence A; PMID 11158322, 12851697, 15138601, 8294454]
- HNF4A (Hepatocyte nuclear factor 4-alpha) induces transcription of MMP7 [ExTRI, TRRUST, DoRothEA confidence D; PMID 15000152, 15817151, 20028760, 22232518]
- FOS (Protein c-Fos) induces transcription of MMP7 [ExTRI, IntAct, JASPAR, NTNU.Curated, TRRUST, DoRothEA confidence A; PMID 11774399, 22076613]
- ZBTB33 (Transcriptional regulator Kaiso) represses transcription of MMP7 [ExTRI, NTNU.Curated; PMID 12087177, 15817151]
- AR (Androgen receptor) induces transcription of MMP7 [ExTRI, NTNU.Curated; PMID 20939893]
- ASCL1 (Achaete-scute homolog 1) induces transcription of MMP7 [Pavlidis2021; PMID 23300791]
- ETS1 (Protein C-ets-1) induces transcription of MMP7 [ExTRI, NTNU.Curated, RegNetwork, TRED, DoRothEA confidence D; PMID 11103822]
- ETV1 (ETS translocation variant 1) induces transcription of MMP7 [ExTRI, NTNU.Curated; PMID 23076342]
- FOXA2 (Hepatocyte nuclear factor 3-beta) induces transcription of MMP7 [ExTRI, TRRUST, DoRothEA confidence D; PMID 22268124]
- FOXC1 (Forkhead box protein C1) induces transcription of MMP7 [ExTRI, NTNU.Curated; PMID 22645147]
- FOXM1 (Forkhead box protein M1) induces transcription of MMP7 [NTNU.Curated; PMID 22613004]
- NCOA3 (Nuclear receptor coactivator 3) induces transcription of MMP7 [GEREDB, TRRUST, DoRothEA confidence D; PMID 18162290]
- ONECUT1 (Hepatocyte nuclear factor 6) represses transcription of MMP7 [ExTRI, NTNU.Curated; PMID 19766716]
- SOX18 (Transcription factor SOX-18) induces transcription of MMP7 [ExTRI, NTNU.Curated; PMID 22292085]
- hsa-miR-126 targets the mRNA of MMP7 [miRTarBase; PMID 23437250]
- hsa-miR-126* targets the mRNA of MMP7 [miRTarBase; PMID 23437250]
- hsa-miR-148a targets the mRNA of MMP7 [miRTarBase; PMID 24283384]
- Binding partners, no direction known: BCAN [HPRD, SPIKE; PMID 10986281, 16189514]; FASLG [BioGRID, HPRD, Lit-BM-17; PMID 12464266, 25241761]; MBP [HPRD, SPIKE; PMID 8786845, 16713569]; MMP9 [HPRD, SPIKE; PMID 7896811, 16189514]; PLG [HINT, HPRD; PMID 9360944, 9548733]

Intercellular roles and location: ecm, ecm regulator, extracellular, intracellular, receptor, secreted, secreted enzyme, secreted peptidase, transmembrane
NetPath pathways: Advanced glycation end-products (AGE/RAGE); Gastrin